A drug group

Class
Cardiovascular agent
DG01502  Endothelin receptor antagonist

Name of this drug group: Clazosentan
KEGG drug group DG03076

Members
D11664  Clazosentan (USAN/INN)
D07682  Clazosentan sodium (JAN/USAN)  <JP>

Comment
ATC code: C04AX33
